# Abexinostat hydrochloride (USAN)
KEGG drug D10084

Properties:
Formula: C21H23N3O5. HCl
Exact mass: 433.1404
Mol weight: 433.88

Efficacy:
Antineoplastic, Histone deacetylase inhibitor

Targets:
HDAC1
HDAC3

Pathways of the targets:
Cell cycle (hsa04110)
Notch signaling pathway (hsa04330)
Pathways in cancer (hsa05200)

Class:
Antineoplastic
DG03133  Histone deacetylase inhibitor

Classification:
Drug groups > Antineoplastic > DG03133  Histone deacetylase inhibitor > DG01402  Abexinostat
Target-based classification of drugs > Enzymes > Hydrolases (EC3) > Histone deacetylase > HDAC

Comment:
Chemical structure group: DG01402

Cross-references:
CAS: 783356-67-2
PubChem: 135626803
LigandBox: D10084
